bamA-hlpA-lpxD-fabZ-lpxAB-rnhB-dnaE
Escherichia coli K-12 MG1655, RegulonDB 14.5

Location: 197928-208608, forward strand
Promoter sequences: the transcription start is the capital letter

Genes in order:
1. bamA (b0177): outer membrane protein assembly factor BamA
2. skp (b0178): periplasmic chaperone Skp
3. lpxD (b0179): UDP-3-O-(3-hydroxymyristoyl)glucosamine N-acyltransferase
4. fabZ (b0180): 3-hydroxy-acyl-[acyl-carrier-protein] dehydratase
5. lpxA (b0181): acyl-[acyl-carrier-protein]—UDP-N-acetylglucosamine O-acyltransferase
6. lpxB (b0182): lipid A disaccharide synthase
7. rnhB (b0183): RNase HII
8. dnaE (b0184): DNA polymerase III subunit α

Transcription units:
- skp, lpxD, fabZ, lpxA, from promoter hlpAp (sigma24), start -27 from skp, sequence cgatgactttaggcgatcaatataagatcgccgggccacgcaaagaactgcaccctccggTgcaaatgggatggtaaggag; activated by GadE, CpxR-phosphorylated. Weak evidence, PMID 11274153.
- lpxD, from promoter lpxDp (sigma24), start -11 from lpxD, sequence acgccgttgcttacaacagcagcgatgtaaaagacatcactgccgacgtactgaaacaggTtaaataagtaatgccttcaa. Unrated evidence.
- bamA, from promoter bamAp1 (sigma24), start -107 from bamA, sequence ctgctgttccttgcgatcgaaaagatcaagggcggaccggtatccgagcgggttcaagacTtttgttatcgcattggctcg. Unrated evidence, PMID 31964733.
- bamA, skp, lpxD, fabZ, lpxA, lpxB, rnhB, dnaE, from promoter bamAp2 (sigma24), start -902 from bamA, sequence gcggaagcacaaattgcaccaggtacggaactaaaagccgtagatggtatcgaaacgcctGattgggatgccgtgcgtttg. Weak evidence, PMID 16336047.
- fabZ. Unrated evidence, PMID 2824445, 3277952, 3316192, 3531165.
